Pathway figure: Pioneering contribution of Professor Bruce Ames to early development in biochemical aspects of oxidatively generated damage to DNA
Paper: Pioneering contribution of Professor Bruce Ames to early development in biochemical aspects of oxidatively generated damage to DNA. Jean Cadet, et al. Front Mol Biosci. 2025;12(NA). PMC12405702, F2

Caption: OH and one-electron degradation pathway of cytosine and 5-methylcytosine
